Target: CC2D2B
Organism: Homo sapiens
Identifier: Q6DHV5
Protein name: Protein CC2D2B

Regulation collected from pathway and interaction resources:
1. FOXP3 (Forkhead box protein P3) regulates transcription of CC2D2B [HTRIdb; PMID 20554955]